Slc45a3 (MGI:MGI:1922082)
Organism: Mus musculus
Type: Gene Ontology causal activity model

Annotated activities:
- Slc45a3 acts causally upstream of or within sucrose transport [direct assay: PMID 25164149]
- Slc45a3 has sucrose:proton symporter activity [direct assay: PMID 25164149]